Serine metabolism

Organism: Homo sapiens
Source: Reactome R-HSA-977347; GO: obsolete alpha-amino acid metabolic process (GO:1901605)

Part of: Amino acid and derivative metabolism

L-Serine is needed in human brain in large amounts as precursor to important biomolecules such as nucleotides, phospholipids and the neurotransmitters glycine and D-serine. The pathway for its synthesis starts with 3-phosphoglycerate and it later needs glutamate as an amination agent. Deficiencies in the participating enzymes lead to severe neurological symptoms that are treatable with serine if treatment starts early (de Koning & Klomp 2004).
PMID: 15021249

Steps in order:

Step 1: PHGDH tetramer dehydrogenates 3PG
Serine biosynthesis starts from 3-phosphoglycerate (3PG), a glycolysis intermediate. Its dehydrogenation to 3-phosphonooxypyruvic acid (3POPA) is catalysed by tetrameric phosphoglycerate dehydrogenase (PHGDH). (Tabatabaie et al. 2009).
Equation: 3PG + NAD → 3POPA + NADH + H+
Compartment: cytosol
Catalyst: PHGDH tetramer, phosphoglycerate dehydrogenase activity (EC 1.1.1.95)
Where:
  3PG = 3-phosphonato-D-glycerate(3-)
  3POPA = 3-phosphonatooxypyruvate(3-)
  PHGDH tetramer = complex of 4 PHGDH
PMID: 19235232
Leads to: step 2
Leads on, in another pathway, to: MDH1 reduces OA (in Malate-aspartate shuttle)

Step 2: PXLP-K200-PSAT1 dimer transfers amino group from L-Glu to 3POPA
The amino group needed for serine biosynthesis comes from glutamate (L-Glu). Its transfer onto 3-phosphonooxpyruvate (3POPA) is catalysed by PSAT1 dimer which needs pyridoxal phosphate (PXLP) as cofactor. (Baek et al. 2003)
Equation: 3POPA + L-Glu → 2OG + O-P-Ser
Compartment: cytosol
Catalyst: PXLP-K200-PSAT1 dimer, O-phospho-L-serine:2-oxoglutarate transaminase activity (EC 2.6.1.52)
Where:
  L-Glu = L-glutamate(1-)
  2OG = 2-oxoglutarate(2-)
  O-P-Ser = O-phosphonato-L-serine(2-)
  PXLP-K200-PSAT1 dimer = complex of 2 PXLP-K200-PSAT1
  PXLP-K200-PSAT1: with N6-pyridoxal phosphate-L-lysine at 200
PMID: 12633500
Leads to: step 3

Step 3: phosphoserine is dephosphorylated
Dephosphorylation of O-phospho-L-serine to L-serine proceeds through a phospho-enzyme intermediate of the catalysing phosphatase PSP (Collet et al. 1997).
Equation: H2O + O-P-Ser → Ser + Pi
Compartment: cytosol
Catalyst: PSPH:Mg2+ dimer, L-phosphoserine phosphatase activity (EC 3.1.3.3)
Where:
  Ser = L-serine zwitterion
  PSPH:Mg2+ dimer = complex of 2 PSPH, 2 Mg2+
PMID: 9188776
Leads to: step 7, step 6, step 4, step 8

Step 4: L-serine => D-serine
N-methyl D-aspartate (NMDA) receptors play a key role in excitatory neurotransmission, learning, memory and synaptic plasticity. Their activity is modulated by the agonist glutamate and by the co-agonists D-Serine (D-Ser) and glycine (gly). Dimeric serine racemase (SRR), a pyridoxal 5'-phosphate-dependent enzyme expressed in human brain (Smith et al. 2010) mediates the efficient conversion of L-Serine to pyruvate (Foltyn et al. 2005), but also mediates the slower reversible isomerisation of L-Ser to D-Ser (De Miranda et al. 2000, Xia et al. 2004). Thus, D-Ser homeostasis in neurons is modulated by SRR, indirectly modulating NMDA receptor function. Targeting SRR could find potential in neurodegenerative diseases (Canu et al. 2014). Mg2+ and ATP stimulate SRR (De Miranda et al. 2002).
Equation: Ser → D-Ser
Compartment: cytosol
Catalyst: PXLP-K56-SRR dimer, serine racemase activity (EC 5.1.1.18)
Positive regulators: ATP | Mg2+
Where:
  D-Ser = D-serine zwitterion
  PXLP-K56-SRR dimer = complex of 2 PXLP-K56-SRR
  PXLP-K56-SRR: with N6-pyridoxal phosphate-L-lysine at 56
PMID: 12393813, 15536068, 20106978, 11054547, 15193426, 24795622
Leads to: step 5, step 6

Step 5: D-serine => NH4(+) + pyruvate
N-methyl D-aspartate (NMDA) receptors play a key role in excitatory neurotransmission, learning, memory and synaptic plasticity. Their activity is modulated by the agonist glutamate and by the co-agonists D-Serine (D-Ser) and glycine (gly). In human brain, dimeric serine racemase (SRR), a pyridoxal 5'-phosphate-dependent enzyme (Smith et al. 2010), is a bifunctional enzyme mediating deamination and isomerisation of L-Serine. It can also catabolise D-Serine by alpha,beta-elimination of water to form pyruvate but at a rate 10-fold lower than for L-Serine (De Miranda et al. 2000, 2002, Foltyn et al. 2005). Thus, D-Ser homeostasis in neurons is modulated by SRR, and therefore indirectly, modulates NMDA receptors. Targeting SRR could find potential in neurodegenerative diseases (Canu et al. 2014). Mg2+ and ATP stimulate SRR (De Miranda et al. 2002).
Equation: D-Ser → NH4+ + Pyruvate
Compartment: cytosol
Catalyst: PXLP-K56-SRR dimer, D-serine ammonia-lyase activity (EC 4.3.1.18)
Positive regulators: ATP | Mg2+
PMID: 12393813, 15536068, 20106978, 11054547, 24795622

Step 6: L-serine => NH4(+) + pyruvate
N-methyl D-aspartate (NMDA) receptors play a key role in excitatory neurotransmission, learning, memory and synaptic plasticity. Their activity is modulated by the agonist glutamate (Glu) and by the co-agonists D-serine (D-Ser) and glycine (gly). Dimeric serine racemase (SRR), a pyridoxal 5'-phosphate-dependent enzyme expressed in human brain (Smith et al. 2010) is a bifunctional enzyme mediating mainly L-serine catabolism to form pyruvate (De Miranda et al. 2002, Foltyn et al. 2005). SRR can also catalyze the isomerisation of L-Ser to D-Ser, consistent with the hypothesis that SRR modulation of D-Ser homeostasis in neurons could indirectly modulate NMDA receptors. Targeting SRR could find potential in neurodegenerative diseases (Canu et al. 2014).
Equation: Ser → NH4+ + Pyruvate
Compartment: cytosol
Catalyst: PXLP-K56-SRR dimer, D-serine ammonia-lyase activity (EC 4.3.1.18)
PMID: 12393813, 15536068, 20106978, 24795622

Step 7: SERINC3,5,(1,2,4) transport L-Ser from cytosol to plasma membrane
Serine incorporators 1-5 (SERINC1-5) are membrane-associated proteins that incorporate the polar amino acid serine (L-Ser) into membranes and facilitate the synthesis of the serine-derived lipids phosphatidylserine and sphingolipids (nuzuka et al. 2005). SERINC3 and 5 have recently been identified to be restrictors to HIV replication in human cells (Fackler 2015, Usami et al. 2015).
Equation: Ser [cytosol] → Ser [plasma membrane]
Catalyst: SERINC3,5,(1,2,4) [plasma membrane], molecular carrier activity
Where:
  SERINC3,5,(1,2,4) = any of SERINC3, SERINC5, SERINC1, SERINC2, SERINC4
PMID: 26703715, 16120614, 26416733

Step 8: L-serine => NH4(+) + pyruvate
Both SDS (L-serine dehydratase/L-threonine deaminase) and SDSL (Serine dehydratase-like), covalently conjugated with PXLP, form dimers that catalyze the reaction of L-serine (L-Ser) to form pyruvate (PYR) and ammonium (NH4+). These reactions occur in the cytosol (Ogawa et al. 2006; Yamada et al. 2008).
Equation: Ser → NH4+ + Pyruvate
Compartment: cytosol
Catalyst: PXLP-SDS dimers, L-serine ammonia-lyase activity (EC 4.3.1.17)
Where:
  PXLP-SDS dimers = any of PXLP-K41-SDS dimer, SDH2
  PXLP-K41-SDS dimer = complex of 2 PXLP-K41-SDS
  PXLP-K41-SDS: with N6-pyridoxal phosphate-L-lysine at 41
  SDH2 = complex of 2 PXLP-K48-SDSL
  PXLP-K48-SDSL: with N6-pyridoxal phosphate-L-lysine at 48
PMID: 16580895, 18342636

Members (11): PHGDH, PSAT1, PSPH, SDS, SDSL, SERINC1, SERINC2, SERINC3, SERINC4, SERINC5, SRR